A biosynthetic gene cluster
Organism: Streptomyces indonesiensis DSM41759 (NCBI taxon 114700)
Biosynthetic class: PKS, Type II aromatic
Locus: GCA_018138705.1, positions 3348861-3378789. Evidence linking the locus to the compound: Heterologous expression [doi:10.1021/acs.jnatprod.3c00502]
Annotation: completeness complete, quality high, entry retired (Invalid locus information GCA_018138705.1).

found locii by comparing the sizes of the genes listed in the Supplemental to the size of t2pks genes in the NCBI genome NZ_JAGSHY010000002.1

References: doi:10.1021/acs.jnatprod.3c00502

This cluster makes Acidonemycin A, Acidonemycin B, Acidonemycin C (MIBiG BGC0002916).

Compounds
Acidonemycin A: C25H22O10, 482.1213 Da; class Aromatic polyketide; SMILES C[C@H](CC1=O)CC2=C1C3=C(C=C2)C(C4=C(O[C@@H]5O[C@H](C(O)=O)[C@@H](O)[C@H](O)[C@H]5O)C=CC=C4C3=O)=O; bioactivity: biofilm at 100.0 µg/mL; structure evidence: NMR [doi:10.1021/acs.jnatprod.3c00502]
Acidonemycin B: C26H24O10, 496.1369 Da; class Aromatic polyketide; SMILES C[C@H](CC1=O)CC2=C1C3=C(C=C2)C(C4=C(O[C@@H]5O[C@H](C(OC)=O)[C@@H](O)[C@H](O)[C@H]5O)C=CC=C4C3=O)=O; bioactivity: biofilm at 100.0 µg/mL; structure evidence: NMR [doi:10.1021/acs.jnatprod.3c00502]
Acidonemycin C: C26H26O11, 514.1475 Da; class Aromatic polyketide; SMILES O=C(O1)C2=C(C=CC=C2O[C@@H]3O[C@H](C(OC)=O)[C@@H](O)[C@H](O)[C@H]3O)[C@]1([H])C4=C5C(C[C@H](C)CC5=O)=CC=C4O; structure evidence: NMR [doi:10.1021/acs.jnatprod.3c00502]